Caption: Na2CO3 stress activates the modulation of Na+ influx restriction, Na+ compartmentalization, H+ transportation, glycine betaine accumulation, and vesicle trafficking in roots, which contribute to intracellular pH, ionic, and osmotic homeostasis. In addition, alkali stress leads to ROS burst in roots, resulting in the damages of root cell membrane. To alleviate ROS toxicity, specific ROS scavenging pathways (e.g., POD, GPX, and PrxR pathways) are induced in roots. Na2CO3 induces glycolysis, TCA cycle, and pentose phosphate pathway, providing energy, carbon skeletons, and NADPH for cellular metabolism in stressed roots. Importantly, Na2CO3 stress increases the Ca2+-mediated signaling pathway, activates the protein phosphorylation cascades, and subsequently triggers alkali-responsive gene expression. However, the protein synthesis, processing and destination are inhibited in roots under Na2CO3 stress. Solid line with arrow and “T” shape line represent stimulation and inhibition, respectively. The red words and green words indicate Na2CO3-induced and Na2CO3-reduced cellular processes, respectively. Dashed lines indicate indirect regulations. Abbreviations: GPX, glutathione peroxidase; MDA, malondialdehyde; POD, peroxidase; PrxR, peroxiredoxin; REL, relative electrolyte leakage; ROS, reactive oxygen species; TCA, tricarboxylic acid.
Paper: Na2CO3-responsive mechanisms in halophyte Puccinellia tenuiflora roots revealed by physiological and proteomic analyses. Qi Zhao, et al. Sci Rep. 2016;6:32717. PMC5011731, Figure 9
Pathway figure: Na2CO3-responsive mechanisms in halophyte Puccinellia tenuiflora roots revealed by physiological and proteomic analyses
